(6-4)DNA photolyase
Rhea reaction RHEA:62240

Enzyme classification: EC 4.1.99.13, (6-4)DNA photolyase
Equation: a thymidine(6-4)cytidine in DNA = a thymine-cytidine dinucleotide in DNA
Left side:
- a thymidine(6-4)cytidine in DNA: GENERIC:16051; reactive part thymidine(6-4)cytidine residue (CHEBI:145572)
Right side:
- a thymine-cytidine dinucleotide in DNA: GENERIC:16048; reactive part thymidine-cytidine dinucleotide residue (CHEBI:145647)
Reaction SMILES (left to right): *O[C@H]1C[C@H]2O[C@@H]1COP(=O)([O-])O[C@H]1C[C@@H](O[C@@H]1COP(*)(=O)[O-])N1C(=O)NC(=O)[C@](C)(N)[C@]1([H])C1=NC(=O)N2C=C1>>*O[C@H]1C[C@H](N2C=CC(N)=NC2=O)O[C@@H]1COP(=O)([O-])O[C@H]1C[C@H](N2C=C(C)C(=O)NC2=O)O[C@@H]1COP(*)(=O)[O-]
Status: approved, chemically balanced.
Cross-references: MetaCyc RXN-19240

Literature: PMID:17164245, PMID:19359474
